Participants:
- 2-(AMP)uridine(34) in tRNA: GENERIC:21283; reactive part 2-(AMP)uridine residue (CHEBI:746994)
- S-sulfanyl-L-cysteinyl-[protein]: GENERIC:11726; reactive part S-sulfanyl-L-cysteine residue (CHEBI:61963)
- AH2 [hydrogen donor]: CHEBI:17499; formula H2R, charge 0; SMILES [H]*[H]
- 2-thiouridine(34) in tRNA: GENERIC:11728; reactive part 2-thiouridine 5'-phosphate residue (CHEBI:87170, position 34)
- L-cysteinyl-[protein]: GENERIC:10131; reactive part L-cysteine residue (CHEBI:29950)
- A [hydrogen acceptor]: CHEBI:13193; formula R, charge 0; SMILES *
- AMP [adenosine 5'-monophosphate(2−)]: CHEBI:456215; formula C10H12N5O7P, charge -2; SMILES Nc1ncnc2c1ncn2[C@@H]1O[C@H](COP(=O)([O-])[O-])[C@@H](O)[C@H]1O
- H(+) [hydron]: CHEBI:15378; formula H, charge 1; SMILES [H+]
Status: approved, chemically balanced.

Literature: PMID:16871210

These participants make up RHEA:89267: 2-(AMP)uridine(34) in tRNA + S-sulfanyl-L-cysteinyl-[protein] + AH2 = 2-thiouridine(34) in tRNA + L-cysteinyl-[protein] + A + AMP + H(+)
